# raw
KEGG ortholog K20235
Symbol: RAW

## Pathways
MAPK signaling pathway - fly (map04013)

## Genes in model organisms
Drosophila melanogaster (fruit fly): raw
Caenorhabditis elegans (nematode): olrn-1

## References
Byars CL et al. The dorsal-open group gene raw is required for restricted DJNK signaling during closure. Development 126:4913-23 (1999)
Jemc JC et al. raw Functions through JNK signaling and cadherin-based adhesion to regulate Drosophila gonad morphogenesis. Dev Biol 367:114-25 (2012) doi:10.1016/j.ydbio.2012.04.027
